A compound

Properties
Formula: C20H30O7
Exact mass: 382.1992
Mol weight: 382.448

The compound described above: Cinncassiol C3
KEGG compound C17641

Cross-references
PubChem: 96023985
ChEBI: 81237
NIKKAJI: J108.042C
